ABC transporter asL7 (gene ASL7, UniProt A0A2U8U2K9, HMDBP12631); also called Xenovulene A biosynthesis cluster protein L7

Organism: Sarocladium sp. 'schorii'
Specific function: ABC transporter; part of the gene cluster that mediates the biosynthesis of xenovulene A, an unusual meroterpenoid that has potent inhibitory effects on the human gamma-aminobutyrate A (GABAA) benzodiazepine receptor.
Domains: ABC_tran (PF00005), ABC2_membrane (PF01061), ABC_trans_N (PF14510), PDR_CDR (PF06422)

Associated metabolites:
Benzodiazepine

Gene Ontology:
Cellular component: integral to membrane; plasma membrane
Molecular function: ATP binding; ATPase-coupled transmembrane transporter activity

References:
PMID 17912413, PMID 29773797, PMID 9262310, PMID 20552126